Pathway: glycine biosynthesis
Organism: Shewanella denitrificans (strain OS217 / ATCC BAA-1090 / DSM 15013)

Class: Amino-acid biosynthesis

Sub-pathway: glycine from L-serine
Step 1 of 1: Serine hydroxymethyltransferase, gene glyA (Sden_1142), UniProt Q12Q48, EC 2.1.2.1
  (6R)-5,10-methylene-5,6,7,8-tetrahydrofolate + glycine + H2O = (6S)-5,6,7,8-tetrahydrofolate + L-serine [RHEA:15481]
  Cofactors: pyridoxal 5'-phosphate
  Location: Cytoplasm
  Function: Catalyzes the reversible interconversion of serine and glycine with tetrahydrofolate (THF) serving as the one-carbon carrier. This reaction serves as the major source of one-carbon groups required for the biosynthesis of purines, thymidylate, methionine, and other important biomolecules. Also exhibits THF-independent aldolase activity toward beta-hydroxyamino acids, producing glycine and aldehydes, via a retro-aldol mechanism.
  Evidence for the pathway: by sequence model
